DTMP biosynthesis via salvage pathway in Photobacterium profundum (strain SS9)

Class: Pyrimidine metabolism

Sub-pathway: dTMP from thymine
Step 1 of 2: Thymidine phosphorylase, gene deoA (PBPRA0631), UniProt Q6LUH3, EC 2.4.2.4
  thymidine + phosphate = 2-deoxy-alpha-D-ribose 1-phosphate + thymine [RHEA:16037]
  Evidence for the pathway: by sequence model
